Class: catalytic receptor

Ligands:
- Approved drug: imatinib (inhibitor, inhibition; pIC50 6.2; human; PMID 23899692)
- Approved drug: nilotinib (inhibitor, inhibition; pIC50 9.3; human; PMID 23899692)
- Approved drug: sorafenib (inhibitor, inhibition; pIC50 8.0; human; PMID 23279183)
- DDR-IN-1 (inhibitor, inhibition; pIC50 6.4; human; PMID 23899692)
- DDR1 inhibitor 7rh (inhibitor, inhibition; pIC50 7.0; human; PMID 23521020)
- DDR1/2 inhibitor 5n (inhibitor, inhibition; pKd 8.1; human; PMID 30075624)
- DDR1/2 inhibitor 5n (inhibitor, inhibition; pIC50 7.7; human; PMID 30075624)
- RIPK3 inhibitor 18 (inhibitor, inhibition; pIC50 8.0; human)
- compound 1 [PMID: 31477924] (inhibitor, inhibition; pIC50 6.6; human; PMID 31477924)
- naporafenib (inhibitor, inhibition; pKd 8.0; human; PMID 31059256)
- sitravatinib (inhibitor, inhibition, non-selective; pIC50 9.3; human; PMID 26675259)

Target: discoidin domain receptor tyrosine kinase 2
Family: Type XVI RTKs: DDR (collagen receptor) family
Genes: human DDR2; mouse Ddr2; rat Ddr2